MNXR101905: Bicarbonate transport (HCl/NaHCO3 exchange) (2 HCO3)

Reaction: PMF [side 1] + 2 hydrogencarbonate [side 2] + Na(+) [side 2] + chloride [side 1] = PMF [side 2] + 2 hydrogencarbonate [side 1] + Na(+) [side 1] + chloride [side 2]
Mass and charge balanced. Transport between compartments.
Compounds:
- PMF (MNXM01; mnx:PMF), H, charge 1, SMILES [H+]
- hydrogencarbonate (MNXM1094693; chebi:17544), CHO3, charge -1, SMILES [H]OC(=O)[O-]
- Na(+) (MNXM27; chebi:29101), Na, charge 1, SMILES [Na+]
- chloride (MNXM735978; chebi:17996), Cl, charge -1, SMILES [Cl-]

The same reaction in each source database:
- BiGG NAHCO3_HCLt2 (Bicarbonate transport (HCl/NaHCO3 exchange) (2 HCO3)): 2 Bicarbonate [cytosol] + Sodium [cytosol] + Chloride [extracellular] + H+ [extracellular] = Chloride [cytosol] + H+ [cytosol] + Sodium [extracellular] + 2 Bicarbonate [extracellular]
